Caption: Src-induced phosphorylation of FAK coordinates adhesion dynamics, cell migration, survival, and anchorage-independent growth. A model proposing Src-induced tyrosine phosphorylation of FAK as a crucial event at adhesion sites that coordinates multiple cellular processes is shown. Src-induced phosphorylation of FAK is required for rapid actin stress fiber assembly and focal adhesion formation that promote initial cell adhesion and spreading, events that are in part mediated by calpain activity. Src-induced phosphorylation of FAK also promotes focal adhesion turnover and motility of cells via activation of calpain, most likely by linking calpain to upstream regulation by the ERK/MAPK pathway. v-Src-induced phosphorylation of FAK also promotes cell survival and anchorage-independent growth of transformed cells by substituting for integrin-derived growth and survival signals that are normally induced in response to cell-ECM adhesion and associated actin remodeling. These signals are likely to involve activation of PI 3-K/Akt, STAT3, and c-Myc, which have previously been identified as downstream mediators of both Src and FAK and are implicated in cell survival and anchorage-independent growth of transformed cells.
Paper: Src-Mediated Phosphorylation of Focal Adhesion Kinase Couples Actin and Adhesion Dynamics to Survival Signaling. M. A. Westhoff, et al. Mol Cell Biol. 2004 Sep;24(18):8113-8133. PMC515031, F13
Pathway figure: Src-induced phosphorylation of FAK coordinates adhesion dynamics, cell migration, survival, and anchorage-independent growth
